Organism: Macrococcoides caseolyticum (strain JCSC5402) (Macrococcus caseolyticus)

Sub-pathway: CoA from (R)-pantothenate
Step 4 of 5: Phosphopantetheine adenylyltransferase, gene coaD (MCCL_0746), UniProt B9EB42, EC 2.7.7.3
  (R)-4'-phosphopantetheine + ATP + H(+) = 3'-dephospho-CoA + diphosphate [RHEA:19801]
  Cofactors: Mg(2+)
  Location: Cytoplasm
  Function: Reversibly transfers an adenylyl group from ATP to 4'-phosphopantetheine, yielding dephospho-CoA (dPCoA) and pyrophosphate.
  Evidence for the pathway: by sequence model

Pathway: coenzyme A biosynthesis (cofactor biosynthesis) in Macrococcoides caseolyticum (strain JCSC5402) (Macrococcus caseolyticus).
